A human disease entry

Pathogens
* Naegleria fowleri

The disease described above: Primary amoebic meningoencephalitis (PAM)
KEGG disease H02399
Category: Parasitic infectious disease

Primary amoebic meningoencephalitis (PAM) is a perilous and devastating waterborne disease caused by Naegleria fowleri. N. fowleri is a free-living, thermophilic amoeba distributed worldwide in soil and warm freshwater. PAM is a rare but fatal disease usually affecting children and young adults all around the world. This acute infection is developed by the entry of N. fowleri through nasal cavity.

Classification
* Human diseases in ICD-11 classification > 01 Certain infectious or parasitic diseases > Parasitic diseases > Nonintestinal protozoal diseases > 1F55  Naegleriasis
* Genome-based classification of infectious diseases > Parasitic infections (protists) > Infections caused by Heterolobosea

Cross-references
* ICD-11: 1F55
* MeSH: D020808

References
* Shrestha GS et al. Primary amoebic meningoencephalitis. J Neurosci Rural Pract 6:284-6 (2015) doi:10.4103/0976-3147.153244
* Grace E et al. Naegleria fowleri: pathogenesis, diagnosis, and treatment options. Antimicrob Agents Chemother 59:6677-81 (2015) doi:10.1128/AAC.01293-15
* Jahangeer M et al. Naegleria fowleri: Sources of infection, pathophysiology, diagnosis, and management; a review. Clin Exp Pharmacol Physiol 47:199-212 (2020) doi:10.1111/1440-1681.13192
